Curated chemical-gene interactions, Comparative Toxicogenomics Database
Organism: Homo sapiens

Interactions in context:
- CYP2D6 results in increased chemical synthesis of the compound (PMID 21826677)

Compound: 7-hydroxyloxapine (MeSH C081382)
